Reaction: 3-oxotetracosanoyl-CoA + CO2 + CoA = malonyl-CoA + H(+) + docosanoyl-CoA
Mass and charge balanced.
Compounds:
- 3-oxotetracosanoyl-CoA (MNXM1103371; chebi:73977), C45H76N7O18P3S, charge -4, SMILES CCCCCCCCCCCCCCCCCCCCCC(=O)CC(=O)SCCNC(=O)CCNC(=O)[C@H](O)C(C)(C)COP(=O)([O-])OP(=O)([O-])OC[C@H]1O[C@@H](N2C=NC3=C2N=CN=C3N)[C@H](O)[C@@H]1OP(=O)([O-])[O-]
- CO2 (MNXM13; chebi:16526), CO2, charge 0, SMILES O=C=O
- CoA (MNXM727276; chebi:57287), C21H32N7O16P3S, charge -4, SMILES CC(C)(COP(=O)([O-])OP(=O)([O-])OC[C@H]1O[C@@H](N2C=NC3=C2N=CN=C3N)[C@H](O)[C@@H]1OP(=O)([O-])[O-])[C@@H](O)C(=O)NCCC(=O)NCCS
- malonyl-CoA (MNXM1106093; chebi:57384), C24H33N7O19P3S, charge -5, SMILES CC(C)(COP(=O)([O-])OP(=O)([O-])OC[C@H]1O[C@@H](N2C=NC3=C2N=CN=C3N)[C@H](O)[C@@H]1OP(=O)([O-])[O-])[C@@H](O)C(=O)NCCC(=O)NCCSC(=O)CC(=O)[O-]
- H(+) (MNXM1; mnx:PROTON), H, charge 1, SMILES [H+]
- docosanoyl-CoA (MNXM726559; chebi:65059), C43H74N7O17P3S, charge -4, SMILES CCCCCCCCCCCCCCCCCCCCCC(=O)SCCNC(=O)CCNC(=O)[C@H](O)C(C)(C)COP(=O)([O-])OP(=O)([O-])OC[C@H]1O[C@@H](N2C=NC3=C2N=CN=C3N)[C@H](O)[C@@H]1OP(=O)([O-])[O-]

The same reaction in each source database:
- BiGG: CO2 CO2 + Coenzyme A + 3-oxotetracosanoyl-CoA = H+ + Malonyl CoA C24H33N7O19P3S + Docosanoyl Coenzyme A
- BiGG: CO2 CO2 + Coenzyme A + 3-oxotetracosanoyl-CoA = H+ + Docosanoyl Coenzyme A + Malonyl CoA C24H33N7O19P3S
- MetaCyc: malonyl-CoA + docosanoyl-CoA + H+ => 3-oxolignoceroyl-CoA + CO2 + coenzyme A
- Rhea: docosanoyl-CoA + malonyl-CoA + H(+) = 3-oxotetracosanoyl-CoA + CO2 + CoA
- ModelSEED: H+ + Malonyl-CoA + Behenoyl-CoA = CoA + CO2 + 3-oxo-lignoceroyl-CoA
- VMH: h + Malonyl-CoA + docosanoylcoa => Carbon dioxide + Coenzyme A + 3-oxotetracosanoyl-CoA
- VMH: h + docosanoylcoa + Malonyl-CoA => Coenzyme A + Carbon dioxide + 3-oxotetracosanoyl-CoA

Names: Very-Long-Chain 3-Oxoacyl Coenzyme A Synthase; RE0573; 3-oxo-lignoceronyl-CoA synthase; RXN-13297.c; RXN-13297.r; very-long-chain 3-oxoacyl-CoA synthase
EC numbers: 2.3.1.-; 2.3.1.199 (very-long-chain 3-oxoacyl-CoA synthase)
Source identifiers: BiGG HMR_2211, BiGG RE0573N, MetaCyc RXN-13297, Rhea 36507, ModelSEED rxn23559, ModelSEED rxn23560, VMH HMR_2211, VMH RE0573N
MetaNetX MNXR146266
